Regulation of cholesterol biosynthetic process enabled by samhd1 Drer
GO-CAM causal activity model. Organism: Danio rerio.
Gene products: samhd1a

Activities:
1. activity of samhd1a [mutant phenotype: PMID 36949945]
   is causally upstream of or within swimming behavior [mutant phenotype: PMID 36949945]

2. activity of samhd1a [mutant phenotype: PMID 36949945]
   is causally upstream of or within regulation of cholesterol biosynthetic process [mutant phenotype: PMID 36949945]